OptFlux repository model iCyh755: Drug metabolism - cytochrome P450
Organism: an organism that the file does not name
1 reaction and 3 genes.
The model file names no subsystems; reactions are grouped by the subsystem or pathway that their identifiers have in BiGG, VMH, KEGG or MetaCyc, so a group may be only a fragment of its pathway.

- GSH + Aldophosphamide ⇌ H2O + 4-Glutathionyl cyclophosphamide in the cytosol. aldophosphamide:glutathione R-transferase (EC 2.5.1.18), encoded by (Cyan8802_1421) and (Cyan8802_3798) and (Cyan8802_4150).

Genes: Cyan8802_1421, Cyan8802_3798, Cyan8802_4150